Organism: Homo sapiens

Regulation collected from pathway and interaction resources:
SRC (Proto-oncogene tyrosine-protein kinase Src) activates [this gene product] [HPRD, HPRD-phos, NetworKIN, PhosphoPoint, PhosphoSite, SIGNOR, iPTMnet, phosphoELM; PMID 10959835, 11279201, 15062102, 15316068, 17570479]
CDK5 (Cyclin-dependent kinase 5) activates [this gene product] [HPRD, HPRD-phos, PhosphoPoint, PhosphoSite, REACH, Sparser, Wang, iPTMnet, phosphoELM; PMID 12077184, 17629745, 18076569, 23506116]
LRP8 (Low-density lipoprotein receptor-related protein 8) activates [this gene product] [Cui2007, HINT, HPRD, Wang; PMID 10827173, 10827199, 16481437, 10380922]
VLDLR (Very low-density lipoprotein receptor) activates [this gene product] [BioGRID, Cui2007, HINT, HPRD, KEGG, Wang; PMID 16046028, 10827173, 16481437, 10380922]
RELN (Reelin) activates [this gene product] [HPRD, Sparser, Wang; PMID 11137154, 12670700, 15110774]
CRKL (Crk-like protein) acts on [this gene product] [HPRD, REACH, Wang; PMID 15062102, 15110774]
CDK1 (Cyclin-dependent kinase 1) acts on [this gene product] [HPRD, NetworKIN, PhosphoSite, phosphoELM; PMID 17570479]
CUL5 (Cullin-5) inhibits [this gene product] [SIGNOR; PMID 24210661]
ERBB2 (Receptor tyrosine-protein kinase erbB-2) acts on [this gene product] [DOMINO, PhosphoPoint, SPIKE; PMID 16273093]
ERBB3 (Receptor tyrosine-protein kinase erbB-3) acts on [this gene product] [DOMINO, PhosphoPoint, SPIKE; PMID 16273093]
FYN (Tyrosine-protein kinase Fyn) inhibits (majority of sources) or activates [this gene product] [Cui2007, Reactome, SIGNOR, Wang; PMID 21534960]
PTPRG (Receptor-type tyrosine-protein phosphatase gamma) inhibits [this gene product] [SIGNOR; PMID 25624455]
SOCS4 (Suppressor of cytokine signaling 4) inhibits [this gene product] [SIGNOR; PMID 24210661]
Signalling regulators without a cited paper, each acts on [this gene product]: CDK10, CDK11B, CDK12, CDK13, CDK16, CDK17, CDK18, CDK19, CDK20, CDK3, CDK4, CDK6, CDK7, CDK8, CDK9 [HPRD, PhosphoSite, phosphoELM]; CDK2 [HPRD, PhosphoSite, iPTMnet, phosphoELM]
Signalling regulators without a cited paper, each activates [this gene product]: PROC [Wang]
FOXP3 (Forkhead box protein P3) regulates transcription of [this gene product] [HTRIdb; PMID 20554955]
TP53 (Cellular tumor antigen p53) regulates transcription of [this gene product] [HOCOMOCO, PAZAR, DoRothEA confidence C; PMID 21394211]
Phosphorylation at Tyr185 by SRC [HPRD, KEA, SIGNOR; PMID 10959835, 11279201]
Dephosphorylation at Tyr198 by PTPRG [SIGNOR; PMID 25624455]
Phosphorylation at Tyr198 by SRC [HPRD, KEA, PhosphoSite, SIGNOR, phosphoELM; PMID 10959835, 11279201, 15316068]; PTPRG [SIGNOR; PMID 25624455]
Phosphorylation at Tyr200 by SRC [HPRD, KEA; PMID 10959835, 11279201]
Phosphorylation at Tyr220 by SRC [HPRD, KEA, PhosphoSite, SIGNOR, phosphoELM; PMID 10959835, 11279201, 15316068, 17570479]
Phosphorylation at Tyr232 by SRC [HPRD, KEA, PhosphoSite, SIGNOR, phosphoELM; PMID 10959835, 11279201, 15062102, 15316068]
Phosphorylation at Ser491 by CDK5 [HPRD, KEA, PhosphoSite, phosphoELM; PMID 12077184]; CDK1 [HPRD, KEA, PhosphoSite, phosphoELM; PMID 17570479]; CDK2 [HPRD, PhosphoSite, phosphoELM]; CDK3 [HPRD, PhosphoSite, phosphoELM]; CDK10 [HPRD, PhosphoSite, phosphoELM]; CDK4 [HPRD, PhosphoSite, phosphoELM]; CDK6 [HPRD, PhosphoSite, phosphoELM]; CDK7 [HPRD, PhosphoSite, phosphoELM]; CDK8 [HPRD, PhosphoSite, phosphoELM]; CDK19 [HPRD, PhosphoSite, phosphoELM]; CDK11B [HPRD, PhosphoSite, phosphoELM]; CDK9 [HPRD, PhosphoSite, phosphoELM]; CDK13 [HPRD, PhosphoSite, phosphoELM]; CDK12 [HPRD, PhosphoSite, phosphoELM]; CDK16 [HPRD, PhosphoSite, phosphoELM]; CDK17 [HPRD, PhosphoSite, phosphoELM]; CDK18 [HPRD, PhosphoSite, phosphoELM]; CDK20 [HPRD, PhosphoSite, phosphoELM]
Phosphorylation at Ser515 by CDK5 [HPRD, KEA, phosphoELM; PMID 12077184]; CDK1 [HPRD, phosphoELM]; CDK2 [HPRD, phosphoELM]; CDK3 [HPRD, phosphoELM]; CDK10 [HPRD, phosphoELM]; CDK4 [HPRD, phosphoELM]; CDK6 [HPRD, phosphoELM]; CDK7 [HPRD, phosphoELM]; CDK8 [HPRD, phosphoELM]; CDK19 [HPRD, phosphoELM]; CDK11B [HPRD, phosphoELM]; CDK9 [HPRD, phosphoELM]; CDK13 [HPRD, phosphoELM]; CDK12 [HPRD, phosphoELM]; CDK16 [HPRD, phosphoELM]; CDK17 [HPRD, phosphoELM]; CDK18 [HPRD, phosphoELM]; CDK20 [HPRD, phosphoELM]
Phosphorylation at Ser524 by CDK5 [HPRD, REACH, Sparser; PMID 12077184, 17629745, 18076569, 23506116]
Binding partners, no direction known: APLP1 [HPRD, Lit-BM-17; PMID 10460257]; APP [AlzPathway, ELM, HINT, HPRD, LMPID; PMID 12927332, 10373567, 18833287, 8887653, 9321393, 10460257, 21832049, 9837937]; ITGB1 [ELM, Wang; PMID 12606711]; LDLR [ELM, HINT, HPRD, Lit-BM-17; PMID 9837937, 10827173, 10380922]; LRP1 [ELM, HINT, HPRD, Lit-BM-17, Wang; PMID 12789267, 10827173, 9837937]; LRP2 [HINT, HPRD, Lit-BM-17, SPIKE; PMID 10827173, 12508107, 9837937, 16713569]; PAFAH1B1 [HPRD, Wang; PMID 14578885]; SH3KBP1 [BioGRID, ELM; PMID 23506116, 14596919]; SIAH1 [HPRD, Lit-BM-17, SPIKE; PMID 12646221, 16713569]

Intercellular roles and location: adhesion, cell adhesion, intracellular
SignaLink pathways: Notch

Target: DAB1
Identifier: O75553
Protein name: Disabled homolog 1